One subsystem of OptFlux repository model iAK692, a genome-scale metabolic model of an organism that the file does not name: 2 reactions.

1. L-isoleucine transport via diffusion (extracellular to periplasm)
   L-isoleucine [cytosol] ⇌ L-isoleucine [extra_organism] Closed in the default model.

Boundary reactions, extra_organism, closed by default: L-isoleucine.

Subsystem: L-Isoleucine exchange